SynGO synapse annotation of Slc32a1
GO-CAM causal activity model. Organism: Rattus norvegicus.
Rationale: The paper characterizes for the first time the vesicular GABA transporter. In figure 5a light vesicles purified by differential centrifugation from PC12 cell clones stably expressing VGAT are tested for 3H-GABA uptake and show a more uptake than membranes prepared from untransfected PC12 cells. Figure 5c demonstrates specificity of the transporter to GABA by testing the block of 3H-GABA uptake using a series of compounds at increasing concentrations.. Experimental description: To determine biochemically whether the rat unc-47 homologue encodes the vesicular GABA transporter, we expressed the cDNA in rat pheochromocytoma PC12 cells.
Gene products: Slc32a1

Annotated activities:
1. activity of Slc32a1 [cell fractionation, cell-based assay, over expression analysis, transport assay: PMID 9349821]
   part of: neurotransmitter loading into synaptic vesicle [PMID 9349821]